Organism: Escherichia coli O1:K1 / APEC

Sub-pathway: oxaloacetate from (S)-malate (quinone route)
Step 1 of 1: Probable malate:quinone oxidoreductase, gene mqo (Ecok1_21090), UniProt A1AD63, EC 1.1.5.4
  (S)-malate + a quinone = a quinol + oxaloacetate [RHEA:46012]
  Cofactors: FAD
  Evidence for the pathway: by sequence model

Pathway: tricarboxylic acid cycle (carbohydrate metabolism) in Escherichia coli O1:K1 / APEC.
